Reaction: xanthine (MNXM174) [side 1] = xanthine (MNXM174) [side 2]
Mass and charge balanced. Transport between compartments.
Compounds:
- xanthine (MNXM174; chebi:17712), C5H4N4O2, charge 0, SMILES O=C1NC(=O)C2=C(NC=N2)N1

The same reaction in each source database:
- BiGG: Xanthine [model boundary] = Xanthine [extracellular]
- BiGG: Xanthine [model boundary] = Xanthine [cytosol]
- BiGG: Xanthine [cytosol] = Xanthine [extracellular]
- BiGG: Xanthine [periplasm] = Xanthine [extracellular]
- BiGG: Xanthine [cytosol] = Xanthine [periplasm]
- BiGG: Xanthine [peroxisome] = Xanthine [cytosol]
- MetaCyc: xanthine [inside] => xanthine [outside]
- Rhea: xanthine(out) = xanthine(in)
- ModelSEED: XAN [inside] = XAN [outside]
- ModelSEED: XAN [outside] = XAN [inside]
- VMH: Xanthine [extracellular] => Xanthine [periplasm]
- VMH: Xanthine [extracellular] => Xanthine [cytosol]
- VMH: Xanthine [cytosol] => Xanthine [peroxisome]

Names: Xanthine exchange; Sink xan; Xanthine reversible transport; Xanthine transport via diffusion (extracellular to periplasm); Xanthine reversible transport (periplasm); Xanthine diffusion in peroxisome; xanthine transport via diffusion (extracellular to periplasm); EX_xan_e; Transport of xanthine; XANtex; xanthine reversible transport; xanthine transport via diffusion; xanthine reversible transport (periplasm); XANtpp; Transport of xanthine, extracellular; U202

Source identifiers: BiGG EX_xan_e, BiGG SK_xan_c, BiGG XANt, BiGG XANtex, BiGG XANtpp, BiGG XANtx, MetaCyc TRANS-RXN0-561, Rhea 76643, ModelSEED rxn09378, ModelSEED rxn09379, ModelSEED rxn09652, VMH XANtex, VMH XANtr, VMH XANtx
MetaNetX MNXR105226
